3-Oxo-5beta-cholanate (cpd01967) in ModelSEED biochemistry

formula C24H37O3, charge -1, mass 373.0; SMILES C[C@H](CCC(=O)[O-])[C@H]1CC[C@H]2[C@@H]3CC[C@@H]4CC(=O)CC[C@]4(C)[C@H]3CC[C@]12C; InChIKey KIQFUORWRVZTHT-OPTMKGCMSA-M

Synonyms: 3-dehydrolithocholate; 3-ketocholanate; 3-ketocholanic acid; 3-oxo-5beta-cholan-24-oate; 3-oxocholanate

KEGG C03070; MetaCyc 3-OXO-5-BETA-CHOLANATE; ChEBI 11867

Formed in:
- NAD + Lithocholate <=> NADH + H+ + 3-Oxo-5beta-cholanate (rxn02890, EC 1.1.1.52)
- NADP + Lithocholate <=> NADPH + H+ + 3-Oxo-5beta-cholanate (rxn23106, EC 1.1.1.-)
- NAD + Isolithocholate <=> NADH + H+ + 3-Oxo-5beta-cholanate (rxn41954, EC 1.1.1.391)
- NADP + Isolithocholate <=> NADPH + H+ + 3-Oxo-5beta-cholanate (rxn42689)
Consumed in:
- NAD + 3-Oxo-5beta-cholanate <=> NADH + H+ + 3-oxochol-4-en-24-oate (rxn59621)